FRAS1-related extracellular matrix protein 2 (gene FREM2, UniProt Q5SZK8, HMDBP07692, locus 13q13.3); also called ECM3 homolog

Organism: Homo sapiens
Location: Cell membrane; Single-pass type I membrane protein; Extracellular side (Potential)
General function: Involved in calcium ion binding
Specific function: Extracellular matrix protein required for maintenance of the integrity of the skin epithelium and for maintenance of renal epithelia. May be required for epidermal adhesion
Domains: Calx-beta (PF03160)

Associated metabolites:
Calcium

Gene Ontology:
Component: cell part; membrane; membrane part; intrinsic to membrane; integral to membrane
Function: ion binding; cation binding; metal ion binding; binding; calcium ion binding
Process: cellular process; cell communication; cell adhesion; cell-cell adhesion; homophilic cell adhesion

References:
PMID 14702039, PMID 17974005, PMID 16335952, PMID 15057823, PMID 15838507